Effect of NS5A on the Beta-catenin signaling pathway
Hepatitis C Virus NS5A-Mediated Activation of Phosphoinositide 3-Kinase Results in Stabilization of Cellular β-Catenin and Stimulation of β-Catenin-Responsive Transcription. Andrew Street, et al. J Virol. 2005 Apr;79(8):5006-5016. PMC1069556, F6

Schematic model of the effect of NS5A on the β-catenin signaling pathway. Binding of NS5A to the SH3 domain of the p85 regulatory subunit of PI3K relieves inhibition of the p110 catalytic subunit and activates lipid kinase activity. The mechanism of this activation is as yet uncharacterized, hence the question mark. In turn, activation of PI3K recruits and activates the serine/threonine kinase Akt, a master control switch within the cell. Akt subsequently phosphorylates and inhibits several proapoptotic proteins, including the Bcl2 homologue Bad and the stress-activated transcription factor FKHR. Akt also phosphorylates the serine/threonine kinase GSK-3β, a negative regulator of the proto-oncogene β-catenin. Inhibition of GSK-3β prevents proteasomal degradation of β-catenin, and in turn activated β-catenin can translocate to the nucleus and bind to promoter sequences within genes associated with cell survival. In all cases, events stimulated by NS5A are denoted by (↑↑), and those inhibited by NS5A are denoted by (↓↓).

Automatic matches of the figure's words to Homo sapiens gene names (unchecked): BAD, GSK3B, CTNNB1, TEF
